RFC5 (Homo sapiens): relations recorded in Comparative Toxicogenomics Database
Gene-to-gene relations here were derived automatically, often by joining two papers through a shared chemical. They need not mean that one gene acts on the other.

RFC5 has its expression controlled by CYP3A4 [PMID 33884520]; FGF2 [PMID 37664457].
RFC5 has its state changed by AQP7 [PMID 11972053, 32406909]; AQP9 [PMID 11972053, 19341753, 32406909]; AS3MT [PMID 28537708, 32406909]; CTSL [PMID 23968587, 32406909]; GSTO1 [PMID 16930657, 32406909]; PNP [PMID 12928150, 19248796, 32406909]; SLCO1B1 [PMID 16479312, 32406909].
RFC5 is affected by 2,3,7,8-tetrachlorodibenzodioxine [PMID 15034205, 21802500]; 2-palmitoylglycerol [PMID 37199045]; AM-251 [PMID 16500647]; Copper [PMID 20971185]; Dasatinib [PMID 20579391]; Enterolactone [PMID 19167446]; Glyphosate [PMID 31295307]; Manganese [PMID 17175027]; Resveratrol [PMID 19167446, 23557933]; acrylamide [PMID 32763439]; all-trans-retinoic acid [PMID 15498508, 33167477]; arsenite(3-) [PMID 32406909]; azathioprine [PMID 22623647]; benzo[a]pyrene [PMID 15034205, 21714911, 21802500, 27901495, 32234424, 33411230]; benzo[a]pyrene diol epoxide I [PMID 20382639]; bis(2-chloroethyl) sulfide [PMID 25102026]; bisphenol A [PMID 21786754, 29275510, 30903817, 32145629, 37567409]; cannabidiol [PMID 36519830]; cisplatin [PMID 20540955, 21858171, 27594783]; clozapine [PMID 34122009]; cobalt dichloride [PMID 19376846]; copper(II) sulfate [PMID 19549813]; coumestrol [PMID 19167446]; cyclosporin A [PMID 20106945, 21632981, 25562108]; diethylstilbestrol [PMID 15766595].
RFC5 is affected by dioxygen [PMID 26516004]; doxorubicin [PMID 29803840]; ivermectin [PMID 32959892]; manganese(II) chloride [PMID 17175027]; methyl methanesulfonate [PMID 23649840]; microcystin RR [PMID 19111056]; paclitaxel [PMID 15907983]; palbociclib [PMID 22869556]; paracetamol [PMID 22230336, 33387578]; perfluorooctanoic acid [PMID 26879310]; phorbol 13-acetate 12-myristate [PMID 19031421]; piroxicam [PMID 21858171]; rotenone [PMID 18191903]; simvastatin [PMID 17428261]; sodium arsenite [PMID 12016162, 29361514, 34032870]; tamibarotene [PMID 15498508]; troglitazone [PMID 19140230].
RFC5 is in a complex with G3BP1.